Regulated entity: SLC6A3
Type: protein
Organism: Homo sapiens
Identifier: Q01959
Protein name: Sodium-dependent dopamine transporter

Curated causal relations that act on it:
1. Phenelzine (chemical) down-regulates the activity of SLC6A3 by chemical inhibition.
  Evidence (PMID 9537821; Homo sapiens, HEK-293 cell): At the human dopamine transporter, sertraline and nomifensine were the most potent with KD's of 25±2 and 56±3, respectively. Except for these two compounds, most antidepressants were not potent at the human dopamine transporter.
2. QOCYWLABLBUJOR-UHFFFAOYSA-N (chemical) down-regulates the activity of SLC6A3 by chemical inhibition.
  Evidence (PMID 18487050; Homo sapiens, HEK-293 cell): For [3H]paroxetine, [3H]citalopram, [3H]nisoxetine, and [3H]WIN35,428 the following KD values were obtained on the human monoamine transporters hSERT, hNET, and hDAT by homologous competition experiments: 0.69 nM [3H]paroxetine, 4.46 nM [3H]citalopram, 6.77 nM [3H]nisoxetine, and 24.1 [3H]WIN35,428.
3. atomoxetine (chemical) down-regulates the activity of SLC6A3 by chemical inhibition.
  Evidence (PMID 9871604; in vitro): The gamma-amino alcohol/ether unit contained in venlafaxine, 2 fluoxetine, 3 and tomoxetine 3 has been prepared by a sequence of nitrile aldol reaction and nitrile reduction. Equilibrium dissociation constants KD for binding of (_+)-2 and (_+)-3 to hSERT, hNET, and hDAT are given in Table 2.
4. clomipramine (chemical) down-regulates the activity of SLC6A3 by chemical inhibition.
  Evidence (PMID 9537821; Homo sapiens, HEK-293 cell): At the human dopamine transporter, sertraline and nomifensine were the most potent with KD's of 25±2 and 56±3, respectively. Except for these two compounds, most antidepressants were not potent at the human dopamine transporter.
5. levomilnacipran (chemical) down-regulates the activity of SLC6A3 by chemical inhibition.
  Evidence (PMID 18468895; Homo sapiens, HEK-293 cell): Studies on a series of milnacipran analogs containing a heteroaromatic group as potent norepinephrine and serotonin transporter inhibitors
6. trimipramine (chemical) down-regulates the activity of SLC6A3 by chemical inhibition.
  Evidence (PMID 9537821; Homo sapiens): At the human dopamine transporter, sertraline and nomifensine were the most potent with KD's of 25±2 and 56±3, respectively. Except for these two compounds, most antidepressants were not potent at the human dopamine transporter.